# Jag1
Organism: Mus musculus
Protein name: Protein jagged-1

Receptors in cell-cell communication lists:
- Notch1 (Neurogenic locus notch homolog protein 1): listed by Baccin 2020, Cain 2020, CellChatDB v2, CellTalkDB, ConnectomeDB2025, Ding 2016, LIANA mouse consensus, NicheNet v1, OmniPath ligrecextra, Skelly 2018, Yuzwa 2016; NOTCH signalling; cell-cell contact; stimulation; membrane ligand; curators' verdict: correct; PMID 22353464, 10551863, 7697721, 11006133, 32820046, 18292500, 23086448, 21071413, 16713569, 10958687, 16921404, 18495817, 18660822, 22363130, 22330899, 17537801, 18988627, 21820430, 15137944, 23331499
- Notch2 (Neurogenic locus notch homolog protein 2): listed by Baccin 2020, Cain 2020, CellChatDB v2, CellTalkDB, ConnectomeDB2025, Ding 2016, LIANA mouse consensus, NicheNet v1, OmniPath ligrecextra, Yuzwa 2016; NOTCH signalling; cell-cell contact; stimulation; membrane ligand; curators' verdict: correct; PMID 22353464, 10551863, 10958687, 32820046, 21071413, 16921404, 18660822, 22363130, 22330899, 18988627, 23331499
- Notch3 (Neurogenic locus notch homolog protein 3): listed by Baccin 2020, Cain 2020, CellChatDB v2, CellTalkDB, ConnectomeDB2025, LIANA mouse consensus, NicheNet v1, OmniPath ligrecextra, Skelly 2018, Yuzwa 2016; NOTCH signalling; cell-cell contact; stimulation; membrane ligand; curators' verdict: correct; PMID 22353464, 10551863, 7697721, 11006133, 12482954, 14714274, 18182388, 19147503, 16921404, 18660822, 22363130, 22330899, 22487239
- Notch4 (Neurogenic locus notch homolog protein 4): listed by Baccin 2020, Cain 2020, CellChatDB v2, CellTalkDB, ConnectomeDB2025, Ding 2016, LIANA mouse consensus, NicheNet v1, OmniPath ligrecextra, Skelly 2018; NOTCH signalling; cell-cell contact; stimulation; membrane ligand; curators' verdict: not expressed; PMID 22353464, 29627423, 10964583, 36044575, 29910816, 24563863, 16921404, 22363130, 22330899
- Cd46 (Membrane cofactor protein): listed by ConnectomeDB2025, LIANA mouse consensus, NicheNet v1, OmniPath ligrecextra; inferred from the human pair; predicted; PMID 23086448
- Lrp1 (Prolow-density lipoprotein receptor-related protein 1): listed by NicheNet v1; predicted